Organism: Clostridium botulinum A str. ATCC 3502
Source: RegPrecise 3
Regulator type: Transcription factor
Regulation mode: repressor
Size: 4 genes in 2 operons
Method: comparative genomics reconstruction; positions are relative to the first gene's start codon

Regulated operons:
- nrdA-nrdB. Sites: ATACAATATATAGTGA at -176 (score 5.5); ATACAATATATAGAGT at -145 (score 5.4). Genes: nrdA (CBO2814): Ribonucleotide reductase of class Ia (aerobic), alpha subunit (EC 1.17.4.1); nrdB (CBO2813): Ribonucleotide reductase of class Ia (aerobic), beta subunit (EC 1.17.4.1).
- nrdD-nrdG. Sites: ACACAATATGTTGTAG at -32 (score 5.4); ATGCTATATGTTGTGA at 0 (score 4.8). Genes: nrdD (CBO0094): Ribonucleotide reductase of class III (anaerobic), large subunit (EC 1.17.4.2); nrdG (CBO0095): Ribonucleotide reductase of class III (anaerobic), activating protein (EC 1.97.1.4).

Regulon: NrdR regulon
Biological process: Deoxyribonucleotide biosynthesis
Effector: Deoxyribonucleotides
Regulator family: NrdR
Regulator locus tag: CBO2530
Regulog: NrdR - Clostridia-1
